MNXR112974: benzoyl-CoA,NADPH:oxygen oxidoreductase (2,3-epoxydizing)

Reaction: benzoyl-CoA (MNXM1363941) + H(+) (MNXM1) + O2 (MNXM735438) + NADPH (MNXM738702) = NADP(+) (MNXM5) + 2,3-epoxy-2,3-dihydrobenzoyl-CoA (MNXM730922) + H2O (WATER)
Mass and charge balanced.
EC numbers: 1.14.12.21 (Transferred entry: 1.14.13.208); 1.14.13.208 (benzoyl-CoA 2,3-epoxidase)

The same reaction in each source database:
- KEGG R09555 (benzoyl-CoA,NADPH:oxygen oxidoreductase (2,3-epoxydizing)): Benzoyl-CoA + NADPH + H+ + Oxygen <=> 2,3-Epoxy-2,3-dihydrobenzoyl-CoA + NADP+ + H2O
- MetaCyc RXN-2401: benzoyl-CoA + NADPH + H+ + dioxygen => 2,3-epoxy-2,3-dihydrobenzoyl-CoA + NADP+ + H2O
- Rhea 48312: benzoyl-CoA + NADPH + O2 + H(+) = 2,3-epoxy-2,3-dihydrobenzoyl-CoA + NADP(+) + H2O
- ModelSEED rxn16399 (benzoyl-CoA,NADPH:oxygen oxidoreductase (2,3-hydroxylating); BoxA/BoxB system; BoxBA; R09555; benzoyl-CoA 2,3-dioxygenase; benzoyl-CoA dioxygenase/reductase): NADPH + O2 + H+ + Benzoyl-CoA = H2O + NADP + 2,3-Dihydro-2,3-dihydroxybenzoyl-CoA
